Automatic matches of the figure's words to Homo sapiens gene names (unchecked): ACE, TUBB3, AP4B1, BHLHE23, TNF, TGFB1, TGFB2, TGFB3, SMAD1, SMAD4, SMAD5, SMAD6, SMAD7, SMAD9, SMAD2, SMAD3

Caption: Pericardial housekeeping function of Ac-SDKP regulates pericardial inflammation and fibrosis. The anti-inflammatory peptide Ac-SDKP downregulates pericardial inflammation and fibrosis through its inhibitory effects on: (1) the galectin-3 induced TGF-β/Smad2 signalling pathway and (2) downstream and direct inhibitory effects on TGF-β, collagen synthesis, and TNF-α. Ac-SDKP is converted to its inactive peptide by ACE, which may allow for a convenient therapeutic target to upregulate both local (pericardial) and systemic Ac-SDKP levels through ACE-inhibitor therapy
Paper: Novel role of cardiovascular MRI to contextualise tuberculous pericardial inflammation and oedema as predictors of constrictive pericarditis. L. J. Giliomee, et al. Front Cardiovasc Med. 2024;11(NA). PMC10982342, F3
Pathway figure: Pericardial housekeeping function of Ac-SDKP regulates pericardial inflammation and fibrosis
